Oct3/4-Sox2
Signalling relations curated in SPIKE. Organism: Homo sapiens.
Regulators of undifferentiated embryonic stem cells

- Complex with members: POU5F1, SOX2
- Downstream: Oct3/4-Sox2 activates (+) UTF1 by transcription regulation [Nishimoto 1999, PMID 10409735]
- Downstream: Oct3/4-Sox2 activates (+) FGF4 by transcription regulation [Yuan 1995, PMID 7590241]